16-Methoxy-2,3-dihydro-3-hydroxytabersonine (cpd02787) in ModelSEED biochemistry

formula C22H29N2O4, charge 1, mass 384.0; SMILES CC[C@]12C=CC[NH+]3CC[C@@]4(c5ccc(OC)cc5N[C@H]4[C@@](O)(C(=O)OC)C1)[C@@H]32; InChIKey MLIQIRKAHMVCDD-MMGCJVFTSA-O

Synonyms: (3R)-3-hydroxy-16-methoxy-2,3-dihydrotabersonine; 3-hydroxy-16-methoxy-2,3-dihydrotabersonine; methyl 3beta-hydroxy-16-methoxy-6,7-didehydro-2beta,5alpha,12beta,19alpha-aspidospermidin-9-inium-3alpha-carboxylate

KEGG C04578; MetaCyc 16-METHOXY-23-DIHYDRO-3-HYDROXYTABERSON; ChEBI 58485

Formed in:
- H2O + 16-Methoxytabersonine <=> 16-Methoxy-2,3-dihydro-3-hydroxytabersonine (rxn04087)
Consumed in:
- S-Adenosyl-L-methionine + 16-Methoxy-2,3-dihydro-3-hydroxytabersonine <=> S-Adenosyl-homocysteine + H+ + Deacetoxyvindoline (rxn02819, EC 2.1.1.99)
- 16-Methoxy-2,3-dihydro-3-hydroxytabersonine + Acceptor <=> Donor-H2 + (3R)-3-hydroxy-16-methoxy-1,2-didehydro-2,3-dihydrotabersonine (rxn46440)
- O2 + 2-Oxoglutarate + 16-Methoxy-2,3-dihydro-3-hydroxytabersonine => CO2 + Succinate + 11-O-Demethyl-17-O-deacetylvindoline (rxn49647)
- 16-Methoxy-2,3-dihydro-3-hydroxytabersonine + Sulfur-Acceptors <=> 2 H+ + Donor-H2 + (3R)-3-hydroxy-16-methoxy-1,2-didehydro-2,3-dihydrotabersonine (rxn53318)